L-threonine degradation IV

Organisms with evidence: Saccharomyces cerevisiae, Escherichia coli str. K-12 substr. MG1655, Pseudomonas putida F1, Clostridium acetobutylicum ATCC 824, Salmonella enterica subsp. enterica serovar Typhimurium str. LT2, Chlamydomonas reinhardtii, Pseudomonas sp. CF600, Bilophila wadsworthia
Source: MetaCyc

Steps:
1. L-threonine <=> glycine + acetaldehyde (EC 4.1.2.48, 4.1.2.5; THREONINE-ALDOLASE-RXN)
   enzyme: L-threonine aldolase [Saccharomyces cerevisiae], encoded by GLY1 (YEL046C); cofactors: pyridoxal 5'-phosphate
   enzyme: threonine aldolase [Escherichia coli], encoded by ltaE (b0870); cofactors: pyridoxal 5'-phosphate; located in cytosol
2. acetaldehyde + coenzyme A + NAD+ <=> acetyl-CoA + NADH + H+ (EC 1.2.1.10; ACETALD-DEHYDROG-RXN)
   enzyme: acylating aldehyde dehydrogenase [Pseudomonas putida], encoded by todI (Q51949)
   enzyme: acetaldehyde dehydrogenase [Clostridium acetobutylicum], encoded by adhE (CA_P0162)
   enzyme: acetaldehyde dehydrogenase [Escherichia coli], encoded by adhE (b1241); cofactors: Fe2+; activated by a thiol, 3-pyridinecarboxaldehyde adenine dinucleotide, NAD+; inhibited by AMP (competitive), guaiacol, ADP-D-ribose, benzaldehyde (competitive), AMP; located in cytosol
   enzyme: acetaldehyde dehydrogenase (acetylating) [Salmonella enterica], encoded by eutE (STM2463)
   enzyme: acetaldehyde dehydrogenase (acetylating) [Escherichia coli], encoded by mhpF (b0351); inhibited by acetaldehyde (competitive); located in cytosol
   enzyme: acetaldehyde dehydrogenase [Chlamydomonas reinhardtii], encoded by ADH1 (A8JI07); located in chloroplast
   enzyme: acetaldehyde dehydrogenase [Escherichia coli], encoded by eutE (b2455); located in cytosol
   enzyme: acetaldehyde dehydrogenase, gene not recorded
   enzyme: aldehyde dehydrogenase, gene not recorded
   enzyme: acetaldehyde dehydrogenase (acylating) [Pseudomonas sp. CF600], encoded by dmpF (Q52060)
   enzyme: acetaldehyde dehydrogenase (acetylating) [Bilophila wadsworthia], encoded by adhE (HMPREF0179_00640)
   enzyme: acetaldehyde dehydrogenase [Pseudomonas putida], encoded by cmtH

Genes (9): GLY1, ltaE, todI, adhE, eutE, mhpF, ADH1, dmpF, cmtH

Identifier: PWY-5436
Pathway class: L-threonine Degradation
Part of: superpathway of L-threonine metabolism
Expected taxonomic range: Bacteria; Fungi
